Left side:
- luvungin A: CHEBI:231475; formula C32H48O7, charge 0; SMILES CC(=O)O[C@@H]1O[C@@H]([C@@H]2OC2(C)C)C[C@H]1[C@@H]1CC=C2[C@]3(C)[C@H](O)C[C@H]4C(C)(C)OC(=O)CC[C@]4(C)[C@H]3CC[C@]21C
- reduced [NADPH--hemoprotein reductase]: GENERIC:11964; reactive part FMNH2 (CHEBI:57618)
- O2 [dioxygen]: CHEBI:15379; formula O2, charge 0; SMILES O=O
Right side:
- (1S)-1-hydroxy-luvungin A: CHEBI:231477; formula C32H48O8, charge 0; SMILES CC(=O)O[C@@H]1O[C@@H]([C@@H]2OC2(C)C)C[C@H]1[C@@H]1CC=C2[C@]3(C)[C@H](O)C[C@H]4C(C)(C)OC(=O)C[C@H](O)[C@]4(C)[C@H]3CC[C@]21C
- oxidized [NADPH--hemoprotein reductase]: GENERIC:11965; reactive part FMN (CHEBI:58210)
- H2O [water]: CHEBI:15377; formula H2O, charge 0; SMILES O
- H(+) [hydron]: CHEBI:15378; formula H, charge 1; SMILES [H+]
Reaction SMILES (left to right): [H][C@]12CC[C@]3(C)C(=CC[C@@]3([H])[C@@H]3C[C@H]([C@@H]4OC4(C)C)O[C@H]3OC(C)=O)[C@]1(C)[C@H](O)C[C@@]1([H])C(C)(C)OC(=O)CC[C@]21C.CC1=C(C)C=C2C(=C1)NC1=C(NC(=O)NC1=O)N2C[C@H](O)[C@H](O)[C@H](O)COP(=O)([O-])[O-].O=O>>[H][C@]12CC[C@]3(C)C(=CC[C@@]3([H])[C@@H]3C[C@H]([C@@H]4OC4(C)C)O[C@H]3OC(C)=O)[C@]1(C)[C@H](O)C[C@@]1([H])C(C)(C)OC(=O)C[C@H](O)[C@]21C.CC1=C(C)C=C2C(=C1)/N=C1/C(=O)[N-]C(=O)N=C1N2C[C@H](O)[C@H](O)[C@H](O)COP(=O)([O-])[O-].[H]O[H].[H+]
Status: approved, chemically balanced.

Enzymes curated in Swiss-Prot (1 proteins, 1 organisms):
- Citrus sinensis (Sweet orange) (Citrus aurantium var. sinensis): CYP88A37, (1S)-1-hydroxy-luvungin A synthase CYP88A37 (A0A067DT54; physiological direction left-to-right; experimental; PMID:36701471)

Literature: PMID:36701471

These participants make up RHEA:80319: luvungin A + reduced [NADPH--hemoprotein reductase] + O2 = (1S)-1-hydroxy-luvungin A + oxidized [NADPH--hemoprotein reductase] + H2O + H(+)
